Signalling by Rho GTPases (upper panel) and Neuronal system pathway (bottom panel)
Identifying pathways modulating sleep duration: from genomics to transcriptomics. Karla V. Allebrandt, et al. Sci Rep. 2017;7:4555. PMC5496883, F3

Signalling by Rho GTPases (upper panel) and Neuronal system pathway (bottom panel). These Reactome pathways show statistically significant enrichment (Fisher Exact test) of DEGs both in “Night” (a, upper panel left, q-value < 0.004; a, bottom panel left, q-value = 0.007) and “Pooled” (b, upper panel right, q-value < 0.001; b, bottom panel right, q-value < 0.001) conditions analysed with Graphite web tool. Coloured nodes represent the differentially expressed genes. The colour of the nodes is proportional to their expression levels represented as log2 (dSur KD/control). Raw p-values were adjusted using Benjamini-Hockberg method (q-value).

Automatic matches of the figure's words to Homo sapiens gene names (unchecked): AGER, RAC2, CDC42, KCNQ5, ABCC9, KCNJ6
